MNXR157267: Acyl-CoA synthetase (16:1(2E))

Reaction: (E)-hexadec-2-enoyl-CoA + diphosphate + AMP = (E)-hexadec-2-enoate + ATP + CoA
Not balanced or not checked.
Compounds:
- (E)-hexadec-2-enoyl-CoA (MNXM1093111; biggM:hd2coa)
- diphosphate (MNXM11; chebi:33019), HO7P2, charge -3, SMILES [H]OP(=O)([O-])OP(=O)([O-])[O-]
- AMP (MNXM728294; chebi:456215), C10H12N5O7P, charge -2, SMILES NC1=NC=NC2=C1N=CN2[C@@H]1O[C@H](COP(=O)([O-])[O-])[C@@H](O)[C@H]1O
- (E)-hexadec-2-enoate (MNXM1093131; biggM:hdc2ea)
- ATP (MNXM3; chebi:30616), C10H12N5O13P3, charge -4, SMILES NC1=NC=NC2=C1N=CN2[C@@H]1O[C@H](COP(=O)([O-])OP(=O)([O-])OP(=O)([O-])[O-])[C@@H](O)[C@H]1O
- CoA (MNXM727276; chebi:57287), C21H32N7O16P3S, charge -4, SMILES CC(C)(COP(=O)([O-])OP(=O)([O-])OC[C@H]1O[C@@H](N2C=NC3=C2N=CN=C3N)[C@H](O)[C@@H]1OP(=O)([O-])[O-])[C@@H](O)C(=O)NCCC(=O)NCCS

The same reaction in each source database:
- BiGG FACOAL_161_2E_c (Acyl-CoA synthetase (16:1(2E))): AMP C10H12N5O7P + Diphosphate + (E)-hexadec-2-enoyl-CoA = ATP C10H12N5O13P3 + Coenzyme A + (E)-hexadec-2-enoate
